Drug: Ethamivan (USAN/INN)
KEGG drug D04080
Also called: Vandid (TN)

[Properties]
- Formula: C12H17NO3
- Exact mass: 223.1208
- Mol weight: 223.27

[Efficacy]
- Respiratory stimulant, Stimulant (central)

[Classification]
- Anatomical Therapeutic Chemical (ATC) classification > R RESPIRATORY SYSTEM > R07 OTHER RESPIRATORY SYSTEM PRODUCTS > R07A OTHER RESPIRATORY SYSTEM PRODUCTS > R07AB Respiratory stimulants > R07AB04 Etamivan

[Comment]
- ATC code: R07AB04

[Cross-references]
- CAS: 304-84-7
- PubChem: 47206036
- PDB-CCD: 2DL[PDBj]
- LigandBox: D04080
- NIKKAJI: J5.492E
